# PipR regulon

Organism: Streptococcus sanguinis SK36
Source: RegPrecise 3
Regulator type: Transcription factor
Size: 1 genes in 1 operons
Method: comparative genomics reconstruction; positions are relative to the first gene's start codon

Regulated operons:
Operon pip
  Sites: ATTAGACACGGTGTCCAGT at -110 (score 4.9); TTTGGACACTGTGTATAAT at -33 (score 5.7)
  pip (SSA_2343): Phage infection protein

Biological process: Phage infection protein
Regulator family: TetR
Regulator locus tag: SSA_2345
Regulog: PipR - Streptococcaceae
